4-(5-benzo(1,3)dioxol-5-yl-4-pyridin-2-yl-1H-imidazol-2-yl)benzamide (part 27 of 119)
Homo sapiens, Comparative Toxicogenomics Database, MeSH C459179

- [NOG protein co-treated with Valproic Acid co-treated with dorsomorphin co-treated with 4-(5-benzo(1,3)dioxol-5-yl-4-pyridin-2-yl-1H-imidazol-2-yl)benzamide] results in increased expression of DLX2 mRNA (PMID 27188386)
- [NOG protein co-treated with Vorinostat co-treated with dorsomorphin co-treated with 4-(5-benzo(1,3)dioxol-5-yl-4-pyridin-2-yl-1H-imidazol-2-yl)benzamide] results in increased expression of DLX2 mRNA (PMID 27188386)
- [NOG protein co-treated with mercuric bromide co-treated with dorsomorphin co-treated with 4-(5-benzo(1,3)dioxol-5-yl-4-pyridin-2-yl-1H-imidazol-2-yl)benzamide] results in increased expression of DLX3 mRNA (PMID 27188386)
- [NOG protein co-treated with Panobinostat co-treated with dorsomorphin co-treated with 4-(5-benzo(1,3)dioxol-5-yl-4-pyridin-2-yl-1H-imidazol-2-yl)benzamide] results in increased expression of DLX3 mRNA (PMID 27188386)
- [NOG protein co-treated with p-Chloromercuribenzoic Acid co-treated with dorsomorphin co-treated with 4-(5-benzo(1,3)dioxol-5-yl-4-pyridin-2-yl-1H-imidazol-2-yl)benzamide] results in increased expression of DLX3 mRNA (PMID 27188386)
- [NOG protein co-treated with Phenylmercuric Acetate co-treated with dorsomorphin co-treated with 4-(5-benzo(1,3)dioxol-5-yl-4-pyridin-2-yl-1H-imidazol-2-yl)benzamide] results in increased expression of DLX3 mRNA (PMID 27188386)
- [NOG protein co-treated with trichostatin A co-treated with dorsomorphin co-treated with 4-(5-benzo(1,3)dioxol-5-yl-4-pyridin-2-yl-1H-imidazol-2-yl)benzamide] results in increased expression of DLX3 mRNA (PMID 27188386)
- [NOG protein co-treated with Valproic Acid co-treated with dorsomorphin co-treated with 4-(5-benzo(1,3)dioxol-5-yl-4-pyridin-2-yl-1H-imidazol-2-yl)benzamide] results in increased expression of DLX3 mRNA (PMID 27188386)
- [NOG protein co-treated with Vorinostat co-treated with dorsomorphin co-treated with 4-(5-benzo(1,3)dioxol-5-yl-4-pyridin-2-yl-1H-imidazol-2-yl)benzamide] results in increased expression of DLX3 mRNA (PMID 27188386)
- [NOG protein co-treated with Valproic Acid co-treated with dorsomorphin co-treated with 4-(5-benzo(1,3)dioxol-5-yl-4-pyridin-2-yl-1H-imidazol-2-yl)benzamide] results in increased expression of DLX4 mRNA (PMID 27188386)
- [NOG protein co-treated with mercuric bromide co-treated with dorsomorphin co-treated with 4-(5-benzo(1,3)dioxol-5-yl-4-pyridin-2-yl-1H-imidazol-2-yl)benzamide] results in increased expression of DLX5 mRNA (PMID 27188386)
- [NOG protein co-treated with p-Chloromercuribenzoic Acid co-treated with dorsomorphin co-treated with 4-(5-benzo(1,3)dioxol-5-yl-4-pyridin-2-yl-1H-imidazol-2-yl)benzamide] results in increased expression of DLX5 mRNA (PMID 27188386)
- [NOG protein co-treated with Valproic Acid co-treated with dorsomorphin co-treated with 4-(5-benzo(1,3)dioxol-5-yl-4-pyridin-2-yl-1H-imidazol-2-yl)benzamide] results in increased expression of DLX5 mRNA (PMID 27188386)
- [NOG protein co-treated with mercuric bromide co-treated with dorsomorphin co-treated with 4-(5-benzo(1,3)dioxol-5-yl-4-pyridin-2-yl-1H-imidazol-2-yl)benzamide] results in increased expression of DLX6 mRNA (PMID 27188386)
- [NOG protein co-treated with p-Chloromercuribenzoic Acid co-treated with dorsomorphin co-treated with 4-(5-benzo(1,3)dioxol-5-yl-4-pyridin-2-yl-1H-imidazol-2-yl)benzamide] results in increased expression of DLX6 mRNA (PMID 27188386)
- [NOG protein co-treated with entinostat co-treated with dorsomorphin co-treated with 4-(5-benzo(1,3)dioxol-5-yl-4-pyridin-2-yl-1H-imidazol-2-yl)benzamide] results in decreased expression of DMAC2L mRNA (PMID 27188386)
- [NOG protein co-treated with Valproic Acid co-treated with dorsomorphin co-treated with 4-(5-benzo(1,3)dioxol-5-yl-4-pyridin-2-yl-1H-imidazol-2-yl)benzamide] results in decreased expression of DMAC2L mRNA (PMID 27188386)
- [NOG protein co-treated with trichostatin A co-treated with dorsomorphin co-treated with 4-(5-benzo(1,3)dioxol-5-yl-4-pyridin-2-yl-1H-imidazol-2-yl)benzamide] results in decreased expression of DMKN mRNA (PMID 27188386)
- [NOG protein co-treated with entinostat co-treated with dorsomorphin co-treated with 4-(5-benzo(1,3)dioxol-5-yl-4-pyridin-2-yl-1H-imidazol-2-yl)benzamide] results in decreased expression of DMRT3 mRNA (PMID 27188386)
- [NOG protein co-treated with Phenylmercuric Acetate co-treated with dorsomorphin co-treated with 4-(5-benzo(1,3)dioxol-5-yl-4-pyridin-2-yl-1H-imidazol-2-yl)benzamide] results in decreased expression of DMRT3 mRNA (PMID 27188386)
- [NOG protein co-treated with trichostatin A co-treated with dorsomorphin co-treated with 4-(5-benzo(1,3)dioxol-5-yl-4-pyridin-2-yl-1H-imidazol-2-yl)benzamide] results in decreased expression of DMRT3 mRNA (PMID 27188386)
- [NOG protein co-treated with Valproic Acid co-treated with dorsomorphin co-treated with 4-(5-benzo(1,3)dioxol-5-yl-4-pyridin-2-yl-1H-imidazol-2-yl)benzamide] results in decreased expression of DMRT3 mRNA (PMID 27188386)
- [NOG protein co-treated with Panobinostat co-treated with dorsomorphin co-treated with 4-(5-benzo(1,3)dioxol-5-yl-4-pyridin-2-yl-1H-imidazol-2-yl)benzamide] results in increased expression of DMRTA2 mRNA (PMID 27188386)
- [NOG protein co-treated with Valproic Acid co-treated with dorsomorphin co-treated with 4-(5-benzo(1,3)dioxol-5-yl-4-pyridin-2-yl-1H-imidazol-2-yl)benzamide] results in decreased expression of DMRTA2 mRNA (PMID 27188386)
- [NOG protein co-treated with entinostat co-treated with dorsomorphin co-treated with 4-(5-benzo(1,3)dioxol-5-yl-4-pyridin-2-yl-1H-imidazol-2-yl)benzamide] results in increased expression of DMXL1 mRNA (PMID 27188386)
- [NOG protein co-treated with Valproic Acid co-treated with dorsomorphin co-treated with 4-(5-benzo(1,3)dioxol-5-yl-4-pyridin-2-yl-1H-imidazol-2-yl)benzamide] results in increased expression of DNAAF11 mRNA (PMID 27188386)
- [NOG protein co-treated with Phenylmercuric Acetate co-treated with dorsomorphin co-treated with 4-(5-benzo(1,3)dioxol-5-yl-4-pyridin-2-yl-1H-imidazol-2-yl)benzamide] results in decreased expression of DNAAF3 mRNA (PMID 27188386)
- [LDN 193189 co-treated with 4-(5-benzo(1,3)dioxol-5-yl-4-pyridin-2-yl-1H-imidazol-2-yl)benzamide co-treated with FGF2 protein] results in increased expression of DNAH1 protein (PMID 37664457)
- [NOG protein co-treated with Valproic Acid co-treated with dorsomorphin co-treated with 4-(5-benzo(1,3)dioxol-5-yl-4-pyridin-2-yl-1H-imidazol-2-yl)benzamide] results in increased expression of DNAI3 mRNA (PMID 27188386)
- [LDN 193189 co-treated with 4-(5-benzo(1,3)dioxol-5-yl-4-pyridin-2-yl-1H-imidazol-2-yl)benzamide co-treated with EGF protein co-treated with FGF2 protein] results in increased expression of DNAJB1 mRNA (PMID 34480604)
- [LDN 193189 co-treated with 4-(5-benzo(1,3)dioxol-5-yl-4-pyridin-2-yl-1H-imidazol-2-yl)benzamide co-treated with FGF2 protein] results in increased expression of DNAJB1 protein (PMID 37664457)
- [NOG protein co-treated with mercuric bromide co-treated with dorsomorphin co-treated with 4-(5-benzo(1,3)dioxol-5-yl-4-pyridin-2-yl-1H-imidazol-2-yl)benzamide] results in increased expression of DNAJB1 mRNA (PMID 27188386)
- [NOG protein co-treated with p-Chloromercuribenzoic Acid co-treated with dorsomorphin co-treated with 4-(5-benzo(1,3)dioxol-5-yl-4-pyridin-2-yl-1H-imidazol-2-yl)benzamide] results in increased expression of DNAJB1 mRNA (PMID 27188386)
- [NOG protein co-treated with entinostat co-treated with dorsomorphin co-treated with 4-(5-benzo(1,3)dioxol-5-yl-4-pyridin-2-yl-1H-imidazol-2-yl)benzamide] results in increased expression of DNAJB6 mRNA (PMID 27188386)
- [NOG protein co-treated with trichostatin A co-treated with dorsomorphin co-treated with 4-(5-benzo(1,3)dioxol-5-yl-4-pyridin-2-yl-1H-imidazol-2-yl)benzamide] results in decreased expression of DNAJB9 mRNA (PMID 27188386)
- [NOG protein co-treated with Phenylmercuric Acetate co-treated with dorsomorphin co-treated with 4-(5-benzo(1,3)dioxol-5-yl-4-pyridin-2-yl-1H-imidazol-2-yl)benzamide] results in increased expression of DNAJC1 mRNA (PMID 27188386)
- [NOG protein co-treated with trichostatin A co-treated with dorsomorphin co-treated with 4-(5-benzo(1,3)dioxol-5-yl-4-pyridin-2-yl-1H-imidazol-2-yl)benzamide] results in increased expression of DNAJC1 mRNA (PMID 27188386)
- [NOG protein co-treated with Valproic Acid co-treated with dorsomorphin co-treated with 4-(5-benzo(1,3)dioxol-5-yl-4-pyridin-2-yl-1H-imidazol-2-yl)benzamide] results in increased expression of DNAJC1 mRNA (PMID 27188386)
- [NOG protein co-treated with trichostatin A co-treated with dorsomorphin co-treated with 4-(5-benzo(1,3)dioxol-5-yl-4-pyridin-2-yl-1H-imidazol-2-yl)benzamide] results in increased expression of DNAJC12 mRNA (PMID 27188386)
- [NOG protein co-treated with Valproic Acid co-treated with dorsomorphin co-treated with 4-(5-benzo(1,3)dioxol-5-yl-4-pyridin-2-yl-1H-imidazol-2-yl)benzamide] results in increased expression of DNAJC12 mRNA (PMID 27188386)
- [NOG protein co-treated with Vorinostat co-treated with dorsomorphin co-treated with 4-(5-benzo(1,3)dioxol-5-yl-4-pyridin-2-yl-1H-imidazol-2-yl)benzamide] results in increased expression of DNAJC12 mRNA (PMID 27188386)
- [NOG protein co-treated with Valproic Acid co-treated with dorsomorphin co-treated with 4-(5-benzo(1,3)dioxol-5-yl-4-pyridin-2-yl-1H-imidazol-2-yl)benzamide] results in increased expression of DNAJC15 mRNA (PMID 27188386)
- [NOG protein co-treated with entinostat co-treated with dorsomorphin co-treated with 4-(5-benzo(1,3)dioxol-5-yl-4-pyridin-2-yl-1H-imidazol-2-yl)benzamide] results in decreased expression of DNAJC18 mRNA (PMID 27188386)
- [NOG protein co-treated with Valproic Acid co-treated with dorsomorphin co-treated with 4-(5-benzo(1,3)dioxol-5-yl-4-pyridin-2-yl-1H-imidazol-2-yl)benzamide] results in decreased expression of DNAJC18 mRNA (PMID 27188386)
- [NOG protein co-treated with Phenylmercuric Acetate co-treated with dorsomorphin co-treated with 4-(5-benzo(1,3)dioxol-5-yl-4-pyridin-2-yl-1H-imidazol-2-yl)benzamide] results in decreased expression of DNAJC24 mRNA (PMID 27188386)
- [NOG protein co-treated with trichostatin A co-treated with dorsomorphin co-treated with 4-(5-benzo(1,3)dioxol-5-yl-4-pyridin-2-yl-1H-imidazol-2-yl)benzamide] results in decreased expression of DNAJC24 mRNA (PMID 27188386)
- [LDN 193189 co-treated with 4-(5-benzo(1,3)dioxol-5-yl-4-pyridin-2-yl-1H-imidazol-2-yl)benzamide co-treated with FGF2 protein] results in decreased expression of DNAJC3 protein (PMID 37664457)
- [NOG protein co-treated with Valproic Acid co-treated with dorsomorphin co-treated with 4-(5-benzo(1,3)dioxol-5-yl-4-pyridin-2-yl-1H-imidazol-2-yl)benzamide] results in increased expression of DNAJC3 mRNA (PMID 27188386)
- [NOG protein co-treated with mercuric bromide co-treated with dorsomorphin co-treated with 4-(5-benzo(1,3)dioxol-5-yl-4-pyridin-2-yl-1H-imidazol-2-yl)benzamide] results in increased expression of DNAJC6 mRNA (PMID 27188386)
- [NOG protein co-treated with Phenylmercuric Acetate co-treated with dorsomorphin co-treated with 4-(5-benzo(1,3)dioxol-5-yl-4-pyridin-2-yl-1H-imidazol-2-yl)benzamide] results in increased expression of DNAJC6 mRNA (PMID 27188386)
- [NOG protein co-treated with Valproic Acid co-treated with dorsomorphin co-treated with 4-(5-benzo(1,3)dioxol-5-yl-4-pyridin-2-yl-1H-imidazol-2-yl)benzamide] results in increased expression of DNAJC6 mRNA (PMID 27188386)
- [LDN 193189 co-treated with 4-(5-benzo(1,3)dioxol-5-yl-4-pyridin-2-yl-1H-imidazol-2-yl)benzamide co-treated with FGF2 protein] results in increased expression of DNAJC9 protein (PMID 37664457)
- [NOG protein co-treated with Phenylmercuric Acetate co-treated with dorsomorphin co-treated with 4-(5-benzo(1,3)dioxol-5-yl-4-pyridin-2-yl-1H-imidazol-2-yl)benzamide] results in decreased expression of DNALI1 mRNA (PMID 27188386)
- [NOG protein co-treated with trichostatin A co-treated with dorsomorphin co-treated with 4-(5-benzo(1,3)dioxol-5-yl-4-pyridin-2-yl-1H-imidazol-2-yl)benzamide] results in decreased expression of DNALI1 mRNA (PMID 27188386)
- [NOG protein co-treated with Valproic Acid co-treated with dorsomorphin co-treated with 4-(5-benzo(1,3)dioxol-5-yl-4-pyridin-2-yl-1H-imidazol-2-yl)benzamide] results in decreased expression of DNALI1 mRNA (PMID 27188386)
- [NOG protein co-treated with Valproic Acid co-treated with dorsomorphin co-treated with 4-(5-benzo(1,3)dioxol-5-yl-4-pyridin-2-yl-1H-imidazol-2-yl)benzamide] results in decreased expression of DNASE1 mRNA (PMID 27188386)
- [NOG protein co-treated with Valproic Acid co-treated with dorsomorphin co-treated with 4-(5-benzo(1,3)dioxol-5-yl-4-pyridin-2-yl-1H-imidazol-2-yl)benzamide] results in decreased expression of DNASE1L1 mRNA (PMID 27188386)
- [NOG protein co-treated with belinostat co-treated with dorsomorphin co-treated with 4-(5-benzo(1,3)dioxol-5-yl-4-pyridin-2-yl-1H-imidazol-2-yl)benzamide] results in increased expression of DNER mRNA (PMID 27188386)
- [NOG protein co-treated with entinostat co-treated with dorsomorphin co-treated with 4-(5-benzo(1,3)dioxol-5-yl-4-pyridin-2-yl-1H-imidazol-2-yl)benzamide] results in increased expression of DNER mRNA (PMID 27188386)
- [NOG protein co-treated with Panobinostat co-treated with dorsomorphin co-treated with 4-(5-benzo(1,3)dioxol-5-yl-4-pyridin-2-yl-1H-imidazol-2-yl)benzamide] results in increased expression of DNER mRNA (PMID 27188386)
- [NOG protein co-treated with Phenylmercuric Acetate co-treated with dorsomorphin co-treated with 4-(5-benzo(1,3)dioxol-5-yl-4-pyridin-2-yl-1H-imidazol-2-yl)benzamide] results in increased expression of DNER mRNA (PMID 27188386)
- [NOG protein co-treated with trichostatin A co-treated with dorsomorphin co-treated with 4-(5-benzo(1,3)dioxol-5-yl-4-pyridin-2-yl-1H-imidazol-2-yl)benzamide] results in increased expression of DNER mRNA (PMID 27188386)
- [NOG protein co-treated with Valproic Acid co-treated with dorsomorphin co-treated with 4-(5-benzo(1,3)dioxol-5-yl-4-pyridin-2-yl-1H-imidazol-2-yl)benzamide] results in increased expression of DNER mRNA (PMID 27188386)
- [NOG protein co-treated with Vorinostat co-treated with dorsomorphin co-treated with 4-(5-benzo(1,3)dioxol-5-yl-4-pyridin-2-yl-1H-imidazol-2-yl)benzamide] results in increased expression of DNER mRNA (PMID 27188386)
- [NOG protein co-treated with Valproic Acid co-treated with dorsomorphin co-treated with 4-(5-benzo(1,3)dioxol-5-yl-4-pyridin-2-yl-1H-imidazol-2-yl)benzamide] results in decreased expression of DNHD1 mRNA (PMID 27188386)
- [NOG protein co-treated with Valproic Acid co-treated with dorsomorphin co-treated with 4-(5-benzo(1,3)dioxol-5-yl-4-pyridin-2-yl-1H-imidazol-2-yl)benzamide] results in increased expression of DNM2 mRNA (PMID 27188386)
- [NOG protein co-treated with Phenylmercuric Acetate co-treated with dorsomorphin co-treated with 4-(5-benzo(1,3)dioxol-5-yl-4-pyridin-2-yl-1H-imidazol-2-yl)benzamide] results in increased expression of DNM3 mRNA (PMID 27188386)
- [NOG protein co-treated with Valproic Acid co-treated with dorsomorphin co-treated with 4-(5-benzo(1,3)dioxol-5-yl-4-pyridin-2-yl-1H-imidazol-2-yl)benzamide] results in increased expression of DNM3 mRNA (PMID 27188386)
- [LDN 193189 co-treated with 4-(5-benzo(1,3)dioxol-5-yl-4-pyridin-2-yl-1H-imidazol-2-yl)benzamide co-treated with FGF2 protein] results in decreased expression of DNMT1 protein (PMID 37664457)
- [LDN 193189 co-treated with 4-(5-benzo(1,3)dioxol-5-yl-4-pyridin-2-yl-1H-imidazol-2-yl)benzamide co-treated with FGF2 protein] results in decreased expression of DNMT3A protein (PMID 37664457)
- [LDN 193189 co-treated with 4-(5-benzo(1,3)dioxol-5-yl-4-pyridin-2-yl-1H-imidazol-2-yl)benzamide co-treated with FGF2 protein] results in decreased expression of DNMT3B protein (PMID 37664457)
- [NOG protein co-treated with entinostat co-treated with dorsomorphin co-treated with 4-(5-benzo(1,3)dioxol-5-yl-4-pyridin-2-yl-1H-imidazol-2-yl)benzamide] results in increased expression of DNMT3B mRNA (PMID 27188386)
- [NOG protein co-treated with Phenylmercuric Acetate co-treated with dorsomorphin co-treated with 4-(5-benzo(1,3)dioxol-5-yl-4-pyridin-2-yl-1H-imidazol-2-yl)benzamide] results in decreased expression of DNMT3B mRNA (PMID 27188386)
- [LDN 193189 co-treated with 4-(5-benzo(1,3)dioxol-5-yl-4-pyridin-2-yl-1H-imidazol-2-yl)benzamide co-treated with FGF2 protein] results in increased expression of DNPH1 protein (PMID 37664457)
- [NOG protein co-treated with Phenylmercuric Acetate co-treated with dorsomorphin co-treated with 4-(5-benzo(1,3)dioxol-5-yl-4-pyridin-2-yl-1H-imidazol-2-yl)benzamide] results in decreased expression of DNPH1 mRNA (PMID 27188386)
- [LDN 193189 co-treated with 4-(5-benzo(1,3)dioxol-5-yl-4-pyridin-2-yl-1H-imidazol-2-yl)benzamide co-treated with FGF2 protein] results in decreased expression of DNTTIP2 protein (PMID 37664457)
- [NOG protein co-treated with entinostat co-treated with dorsomorphin co-treated with 4-(5-benzo(1,3)dioxol-5-yl-4-pyridin-2-yl-1H-imidazol-2-yl)benzamide] results in increased expression of DOC2A mRNA (PMID 27188386)
- [NOG protein co-treated with entinostat co-treated with dorsomorphin co-treated with 4-(5-benzo(1,3)dioxol-5-yl-4-pyridin-2-yl-1H-imidazol-2-yl)benzamide] results in increased expression of DOCK2 mRNA (PMID 27188386)
- [NOG protein co-treated with Valproic Acid co-treated with dorsomorphin co-treated with 4-(5-benzo(1,3)dioxol-5-yl-4-pyridin-2-yl-1H-imidazol-2-yl)benzamide] results in decreased expression of DOCK3 mRNA (PMID 27188386)
- [NOG protein co-treated with trichostatin A co-treated with dorsomorphin co-treated with 4-(5-benzo(1,3)dioxol-5-yl-4-pyridin-2-yl-1H-imidazol-2-yl)benzamide] results in increased expression of DOCK4 mRNA (PMID 27188386)
- [NOG protein co-treated with Valproic Acid co-treated with dorsomorphin co-treated with 4-(5-benzo(1,3)dioxol-5-yl-4-pyridin-2-yl-1H-imidazol-2-yl)benzamide] results in increased expression of DOCK4 mRNA (PMID 27188386)
- [NOG protein co-treated with Vorinostat co-treated with dorsomorphin co-treated with 4-(5-benzo(1,3)dioxol-5-yl-4-pyridin-2-yl-1H-imidazol-2-yl)benzamide] results in increased expression of DOCK4 mRNA (PMID 27188386)
- [NOG protein co-treated with entinostat co-treated with dorsomorphin co-treated with 4-(5-benzo(1,3)dioxol-5-yl-4-pyridin-2-yl-1H-imidazol-2-yl)benzamide] results in increased expression of DOCK5 mRNA (PMID 27188386)
- [NOG protein co-treated with Panobinostat co-treated with dorsomorphin co-treated with 4-(5-benzo(1,3)dioxol-5-yl-4-pyridin-2-yl-1H-imidazol-2-yl)benzamide] results in increased expression of DOCK5 mRNA (PMID 27188386)
- [NOG protein co-treated with Phenylmercuric Acetate co-treated with dorsomorphin co-treated with 4-(5-benzo(1,3)dioxol-5-yl-4-pyridin-2-yl-1H-imidazol-2-yl)benzamide] results in increased expression of DOCK5 mRNA (PMID 27188386)
- [NOG protein co-treated with Valproic Acid co-treated with dorsomorphin co-treated with 4-(5-benzo(1,3)dioxol-5-yl-4-pyridin-2-yl-1H-imidazol-2-yl)benzamide] results in increased expression of DOCK5 mRNA (PMID 27188386)
- [NOG protein co-treated with mercuric bromide co-treated with dorsomorphin co-treated with 4-(5-benzo(1,3)dioxol-5-yl-4-pyridin-2-yl-1H-imidazol-2-yl)benzamide] results in decreased expression of DOCK6 mRNA (PMID 27188386)
- [NOG protein co-treated with p-Chloromercuribenzoic Acid co-treated with dorsomorphin co-treated with 4-(5-benzo(1,3)dioxol-5-yl-4-pyridin-2-yl-1H-imidazol-2-yl)benzamide] results in decreased expression of DOCK6 mRNA (PMID 27188386)
- [NOG protein co-treated with Phenylmercuric Acetate co-treated with dorsomorphin co-treated with 4-(5-benzo(1,3)dioxol-5-yl-4-pyridin-2-yl-1H-imidazol-2-yl)benzamide] results in decreased expression of DOCK6 mRNA (PMID 27188386)
- [LDN 193189 co-treated with 4-(5-benzo(1,3)dioxol-5-yl-4-pyridin-2-yl-1H-imidazol-2-yl)benzamide co-treated with FGF2 protein] results in increased expression of DOCK7 protein (PMID 37664457)
- [NOG protein co-treated with entinostat co-treated with dorsomorphin co-treated with 4-(5-benzo(1,3)dioxol-5-yl-4-pyridin-2-yl-1H-imidazol-2-yl)benzamide] results in decreased expression of DOCK7 mRNA (PMID 27188386)
- [NOG protein co-treated with mercuric bromide co-treated with dorsomorphin co-treated with 4-(5-benzo(1,3)dioxol-5-yl-4-pyridin-2-yl-1H-imidazol-2-yl)benzamide] results in decreased expression of DOCK7 mRNA (PMID 27188386)
- [NOG protein co-treated with p-Chloromercuribenzoic Acid co-treated with dorsomorphin co-treated with 4-(5-benzo(1,3)dioxol-5-yl-4-pyridin-2-yl-1H-imidazol-2-yl)benzamide] results in decreased expression of DOCK7 mRNA (PMID 27188386)
- [NOG protein co-treated with Phenylmercuric Acetate co-treated with dorsomorphin co-treated with 4-(5-benzo(1,3)dioxol-5-yl-4-pyridin-2-yl-1H-imidazol-2-yl)benzamide] results in decreased expression of DOCK7 mRNA (PMID 27188386)
- [NOG protein co-treated with Valproic Acid co-treated with dorsomorphin co-treated with 4-(5-benzo(1,3)dioxol-5-yl-4-pyridin-2-yl-1H-imidazol-2-yl)benzamide] results in decreased expression of DOCK7 mRNA (PMID 27188386)
- [NOG protein co-treated with Phenylmercuric Acetate co-treated with dorsomorphin co-treated with 4-(5-benzo(1,3)dioxol-5-yl-4-pyridin-2-yl-1H-imidazol-2-yl)benzamide] results in increased expression of DOCK8 mRNA (PMID 27188386)
- [NOG protein co-treated with Valproic Acid co-treated with dorsomorphin co-treated with 4-(5-benzo(1,3)dioxol-5-yl-4-pyridin-2-yl-1H-imidazol-2-yl)benzamide] results in decreased expression of DOCK8 mRNA (PMID 27188386)
- [NOG protein co-treated with mercuric bromide co-treated with dorsomorphin co-treated with 4-(5-benzo(1,3)dioxol-5-yl-4-pyridin-2-yl-1H-imidazol-2-yl)benzamide] results in increased expression of DOCK9 mRNA (PMID 27188386)
- [NOG protein co-treated with Panobinostat co-treated with dorsomorphin co-treated with 4-(5-benzo(1,3)dioxol-5-yl-4-pyridin-2-yl-1H-imidazol-2-yl)benzamide] results in increased expression of DOCK9 mRNA (PMID 27188386)
- [NOG protein co-treated with Phenylmercuric Acetate co-treated with dorsomorphin co-treated with 4-(5-benzo(1,3)dioxol-5-yl-4-pyridin-2-yl-1H-imidazol-2-yl)benzamide] results in increased expression of DOCK9 mRNA (PMID 27188386)
- [NOG protein co-treated with trichostatin A co-treated with dorsomorphin co-treated with 4-(5-benzo(1,3)dioxol-5-yl-4-pyridin-2-yl-1H-imidazol-2-yl)benzamide] results in increased expression of DOCK9 mRNA (PMID 27188386)
- [NOG protein co-treated with Valproic Acid co-treated with dorsomorphin co-treated with 4-(5-benzo(1,3)dioxol-5-yl-4-pyridin-2-yl-1H-imidazol-2-yl)benzamide] results in increased expression of DOCK9 mRNA (PMID 27188386)
- [NOG protein co-treated with Panobinostat co-treated with dorsomorphin co-treated with 4-(5-benzo(1,3)dioxol-5-yl-4-pyridin-2-yl-1H-imidazol-2-yl)benzamide] results in increased expression of DOK5 mRNA (PMID 27188386)
- [NOG protein co-treated with trichostatin A co-treated with dorsomorphin co-treated with 4-(5-benzo(1,3)dioxol-5-yl-4-pyridin-2-yl-1H-imidazol-2-yl)benzamide] results in increased expression of DOK5 mRNA (PMID 27188386)
- [NOG protein co-treated with Vorinostat co-treated with dorsomorphin co-treated with 4-(5-benzo(1,3)dioxol-5-yl-4-pyridin-2-yl-1H-imidazol-2-yl)benzamide] results in increased expression of DOK5 mRNA (PMID 27188386)
- [NOG protein co-treated with Vorinostat co-treated with dorsomorphin co-treated with 4-(5-benzo(1,3)dioxol-5-yl-4-pyridin-2-yl-1H-imidazol-2-yl)benzamide] results in increased expression of DOK6 mRNA (PMID 27188386)
- [NOG protein co-treated with p-Chloromercuribenzoic Acid co-treated with dorsomorphin co-treated with 4-(5-benzo(1,3)dioxol-5-yl-4-pyridin-2-yl-1H-imidazol-2-yl)benzamide] results in decreased expression of DORIP1 mRNA (PMID 27188386)
- [NOG protein co-treated with Phenylmercuric Acetate co-treated with dorsomorphin co-treated with 4-(5-benzo(1,3)dioxol-5-yl-4-pyridin-2-yl-1H-imidazol-2-yl)benzamide] results in decreased expression of DORIP1 mRNA (PMID 27188386)
- [NOG protein co-treated with Valproic Acid co-treated with dorsomorphin co-treated with 4-(5-benzo(1,3)dioxol-5-yl-4-pyridin-2-yl-1H-imidazol-2-yl)benzamide] results in decreased expression of DOT1L mRNA (PMID 27188386)
- [NOG protein co-treated with entinostat co-treated with dorsomorphin co-treated with 4-(5-benzo(1,3)dioxol-5-yl-4-pyridin-2-yl-1H-imidazol-2-yl)benzamide] results in increased expression of DPEP3 mRNA (PMID 27188386)
- [NOG protein co-treated with Valproic Acid co-treated with dorsomorphin co-treated with 4-(5-benzo(1,3)dioxol-5-yl-4-pyridin-2-yl-1H-imidazol-2-yl)benzamide] results in increased expression of DPF3 mRNA (PMID 27188386)
- [NOG protein co-treated with Phenylmercuric Acetate co-treated with dorsomorphin co-treated with 4-(5-benzo(1,3)dioxol-5-yl-4-pyridin-2-yl-1H-imidazol-2-yl)benzamide] results in decreased expression of DPH5 mRNA (PMID 27188386)
- [NOG protein co-treated with Phenylmercuric Acetate co-treated with dorsomorphin co-treated with 4-(5-benzo(1,3)dioxol-5-yl-4-pyridin-2-yl-1H-imidazol-2-yl)benzamide] results in decreased expression of DPH6 mRNA (PMID 27188386)
- [NOG protein co-treated with trichostatin A co-treated with dorsomorphin co-treated with 4-(5-benzo(1,3)dioxol-5-yl-4-pyridin-2-yl-1H-imidazol-2-yl)benzamide] results in decreased expression of DPM3 mRNA (PMID 27188386)
- [NOG protein co-treated with Valproic Acid co-treated with dorsomorphin co-treated with 4-(5-benzo(1,3)dioxol-5-yl-4-pyridin-2-yl-1H-imidazol-2-yl)benzamide] results in increased expression of DPP10 mRNA (PMID 27188386)
- [NOG protein co-treated with entinostat co-treated with dorsomorphin co-treated with 4-(5-benzo(1,3)dioxol-5-yl-4-pyridin-2-yl-1H-imidazol-2-yl)benzamide] results in increased expression of DPP10-AS1 mRNA (PMID 27188386)
- [NOG protein co-treated with Valproic Acid co-treated with dorsomorphin co-treated with 4-(5-benzo(1,3)dioxol-5-yl-4-pyridin-2-yl-1H-imidazol-2-yl)benzamide] results in increased expression of DPP10-AS1 mRNA (PMID 27188386)
- [NOG protein co-treated with entinostat co-treated with dorsomorphin co-treated with 4-(5-benzo(1,3)dioxol-5-yl-4-pyridin-2-yl-1H-imidazol-2-yl)benzamide] results in increased expression of DPP4 mRNA (PMID 27188386)
- [NOG protein co-treated with belinostat co-treated with dorsomorphin co-treated with 4-(5-benzo(1,3)dioxol-5-yl-4-pyridin-2-yl-1H-imidazol-2-yl)benzamide] results in increased expression of DPPA2 mRNA (PMID 27188386)
- [NOG protein co-treated with entinostat co-treated with dorsomorphin co-treated with 4-(5-benzo(1,3)dioxol-5-yl-4-pyridin-2-yl-1H-imidazol-2-yl)benzamide] results in increased expression of DPPA2 mRNA (PMID 27188386)
- [LDN 193189 co-treated with 4-(5-benzo(1,3)dioxol-5-yl-4-pyridin-2-yl-1H-imidazol-2-yl)benzamide co-treated with FGF2 protein] results in decreased expression of DPPA4 protein (PMID 37664457)
- [NOG protein co-treated with Phenylmercuric Acetate co-treated with dorsomorphin co-treated with 4-(5-benzo(1,3)dioxol-5-yl-4-pyridin-2-yl-1H-imidazol-2-yl)benzamide] results in decreased expression of DPPA4 mRNA (PMID 27188386)
- [NOG protein co-treated with Valproic Acid co-treated with dorsomorphin co-treated with 4-(5-benzo(1,3)dioxol-5-yl-4-pyridin-2-yl-1H-imidazol-2-yl)benzamide] results in decreased expression of DPPA4 mRNA (PMID 27188386)
- [NOG protein co-treated with belinostat co-treated with dorsomorphin co-treated with 4-(5-benzo(1,3)dioxol-5-yl-4-pyridin-2-yl-1H-imidazol-2-yl)benzamide] results in increased expression of DPPA5 mRNA (PMID 27188386)
- [NOG protein co-treated with entinostat co-treated with dorsomorphin co-treated with 4-(5-benzo(1,3)dioxol-5-yl-4-pyridin-2-yl-1H-imidazol-2-yl)benzamide] results in increased expression of DPPA5 mRNA (PMID 27188386)
- [NOG protein co-treated with Panobinostat co-treated with dorsomorphin co-treated with 4-(5-benzo(1,3)dioxol-5-yl-4-pyridin-2-yl-1H-imidazol-2-yl)benzamide] results in increased expression of DPPA5 mRNA (PMID 27188386)
- [NOG protein co-treated with trichostatin A co-treated with dorsomorphin co-treated with 4-(5-benzo(1,3)dioxol-5-yl-4-pyridin-2-yl-1H-imidazol-2-yl)benzamide] results in increased expression of DPPA5 mRNA (PMID 27188386)
- [NOG protein co-treated with trichostatin A co-treated with dorsomorphin co-treated with 4-(5-benzo(1,3)dioxol-5-yl-4-pyridin-2-yl-1H-imidazol-2-yl)benzamide] results in increased expression of DPY19L1 mRNA (PMID 27188386)
- [NOG protein co-treated with Valproic Acid co-treated with dorsomorphin co-treated with 4-(5-benzo(1,3)dioxol-5-yl-4-pyridin-2-yl-1H-imidazol-2-yl)benzamide] results in decreased expression of DPY19L1 mRNA (PMID 27188386)
- [NOG protein co-treated with Vorinostat co-treated with dorsomorphin co-treated with 4-(5-benzo(1,3)dioxol-5-yl-4-pyridin-2-yl-1H-imidazol-2-yl)benzamide] results in increased expression of DPY19L1 mRNA (PMID 27188386)
- [NOG protein co-treated with Valproic Acid co-treated with dorsomorphin co-treated with 4-(5-benzo(1,3)dioxol-5-yl-4-pyridin-2-yl-1H-imidazol-2-yl)benzamide] results in decreased expression of DPY19L1P1 mRNA (PMID 27188386)
- [NOG protein co-treated with Valproic Acid co-treated with dorsomorphin co-treated with 4-(5-benzo(1,3)dioxol-5-yl-4-pyridin-2-yl-1H-imidazol-2-yl)benzamide] results in increased expression of DPY19L2 mRNA (PMID 27188386)
- [NOG protein co-treated with Panobinostat co-treated with dorsomorphin co-treated with 4-(5-benzo(1,3)dioxol-5-yl-4-pyridin-2-yl-1H-imidazol-2-yl)benzamide] results in decreased expression of DPY19L2P2 mRNA (PMID 27188386)
- [NOG protein co-treated with Phenylmercuric Acetate co-treated with dorsomorphin co-treated with 4-(5-benzo(1,3)dioxol-5-yl-4-pyridin-2-yl-1H-imidazol-2-yl)benzamide] results in decreased expression of DPY19L2P2 mRNA (PMID 27188386)
- [NOG protein co-treated with trichostatin A co-treated with dorsomorphin co-treated with 4-(5-benzo(1,3)dioxol-5-yl-4-pyridin-2-yl-1H-imidazol-2-yl)benzamide] results in decreased expression of DPY19L2P2 mRNA (PMID 27188386)
